# ZBTB8B (zinc finger and BTB domain containing 8B)

Organism: Homo sapiens
Source: CollecTRI2
Regulator class: DNA-binding transcription factor
Content: signed links from curated resources and from text mining of abstracts (ExTRI2); counts in brackets are statements of an increase or a decrease

Repressed targets (1):
- CDKN1A (cyclin dependent kinase inhibitor 1A): NTNU Curated; PMID 23329847
